growth factor receptor-bound protein 14
KEGG ortholog K23696
Symbol: GRB14

[Functional classification]
- KEGG Orthology (KO) > Brite Hierarchies > Protein families: signaling and cellular processes > Domain-containing proteins not elsewhere classified
- Domain-containing proteins not elsewhere classified > Src homology (SH) domain-containing proteins > Signal transducing adaptor proteins

[Genes in model organisms]
- Homo sapiens (human): GRB14
- Mus musculus (house mouse): Grb14
- Rattus norvegicus (rat): Grb14
- Danio rerio (zebrafish): grb14

[Cross-references]
- GO: 0005070

[References]
- Daly RJ et al. Cloning and characterization of GRB14, a novel member of the GRB7 gene family. J Biol Chem 271:12502-10 (1996) PMID:8647858
